Possible Homo sapiens genes, matched automatically to the figure's text: TH, PRKAR1A, PRKAR1B, PRKAR2A, PRKAR2B, PRKACA, PRKACB, PRKACG, MTG1, GC, NOS1, NOS2, NOS3, CAMK2G, ABL2, RERE, CAMP

Caption: (A) OA biosynthetic pathway. (B) OA mediates oviduct relaxation through receptors. GC guanylate cyclase, NOS nitric oxide synthases. Red arrow: up-regulation.
Paper: Post-Mating Responses in Insects Induced by Seminal Fluid Proteins and Octopamine. Guang-Xiang Guan, et al. Biology (Basel). 2023 Oct;12(10):1283. PMC10604773, F2
Pathway figure: OA biosynthetic pathway
